Disturbance in microtubule dynamic instability
Key event 1581, AOP-Wiki

Level of organisation: Cellular
Upstream events: Binding of microtubule stabilizing agents (MSA) to microtubules
Downstream events: Impaired axonial transport

Part of:
- Microtubule interacting drugs lead to peripheral neuropathy (AOP 279, as key event)

How it works:
Microtubules consist of α- and β-tubulin heterodimer subunits which assemble into protofilaments. These protofilaments further form a hollow cylinder, the microtubule. Microtubules are polar structures due to the head-to-tail assembly of the tubulin heterodimers. The faster growing end of microtubules is called the plus end whereas the slower growing end is the minus end. The plus end is protected from rapid polymerisation by a GTP cap which is a ring of GTP-tubulin . However, when a new tubulin dimer is added to the plus end, GTP gets hydrolysed in the catalytic domain of α-tubulin and the tubulin subunit gets non-exchangeable. [1] Microtubules continuously undergo de- and repolymerization which is summarized as “microtubule dynamic instability”. [2] Microtubules are also stabilized by different proteins like microtubule-associated proteins (MAPs). Microtubule-related proteins often have preferential affinity for specifically modified microtubule regions, which is known as the microtubule code, including post-translational modifications like acetylation, detyrosination or polyamination. [1, 3] Furthermore, microtubules in axons exhibit specific orientation with the plus end pointing away from the soma whereas dendrites show mixed orientation of microtubules. [3] Due to the morphology of peripheral neurons possessing processes that can reach a length of more than one meter, an intact microtubule network is indispensable to ensure the supply of even the most distant parts of the neurites. [4]

How it is measured or detected:
- Nocodazole approach: Nocodazole is a microtubule-depolymerizing agent. Treatment with nocodazole over different time periods and subsequent quantification of microtubule mass by electron microscopy can give an insight into microtubule stability and the ratio of stabile and labile microtubule fractions. Labile microtubules will be degraded faster while stabile microtubules require more time for depolymerization. [5]
- Immunofluorescence staining for acetylated tubulin, which is a marker for stable microtubules and for tyrosinated tubulin which is a marker of labile microtubules gives insight into the composition of microtubules in cells. [3, 5]
- Fluorescence recovery after photobleaching: Cultured neurons are transfected to express fluorescently-labelled tubulin or injected with x-rhodamine-tubulin (tubulin with fluorescent-label). Multiple sites along a neurite are photobleached and fluorescence recovery after photobleaching was assessed at these sites as a measure for microtubule turnover. [3, 6]

References:
1. Conde, C. and A. Caceres, Microtubule assembly, organization and dynamics in axons and dendrites. Nat Rev Neurosci, 2009. 10(5): p. 319-332.
2. Mitchison, T. and M. Kirschner, Dynamic instability of microtubule growth. Nature, 1984. 312(5991): p. 237-242.
3. Baas, P.W., et al., Stability properties of neuronal microtubules. Cytoskeleton (Hoboken), 2016. 73(9): p. 442-60.
4. Griffin, J.W. and D.F. Watson, Axonal transport in neurological disease. Annals of Neurology, 1988. 23(1): p. 3-13.
5. Baas, P.W. and M.M. Black, Individual microtubules in the axon consist of domains that differ in both composition and stability. J Cell Biol, 1990. 111(2): p. 495-509.
6. Edson, K.J., et al., FRAP analysis of the stability of the microtubule population along the neurites of chick sensory neurons. Cell Motil Cytoskeleton, 1993. 25(1): p. 59-72.